Pathway: 1,6-anhydro-N-acetylmuramate degradation
Organism: Burkholderia cenocepacia (strain HI2424)

Class: Amino-sugar metabolism

Member: Anhydro-N-acetylmuramic acid kinase, gene anmK (Bcen2424_0682), UniProt A0K4K8, EC 2.7.1.170
  1,6-anhydro-N-acetyl-beta-muramate + ATP + H2O = N-acetyl-D-muramate 6-phosphate + ADP + H(+) [RHEA:24952]
  Function: Catalyzes the specific phosphorylation of 1,6-anhydro-N-acetylmuramic acid (anhMurNAc) with the simultaneous cleavage of the 1,6-anhydro ring, generating MurNAc-6-P. Is required for the utilization of anhMurNAc either imported from the medium or derived from its own cell wall murein, and thus plays a role in cell wall recycling.
  Evidence for the pathway: by sequence model
